Organism: Escherichia coli (strain SE11)

Sub-pathway: (S)-dihydroorotate from bicarbonate
Step 2 of 3: Aspartate carbamoyltransferase catalytic subunit, gene pyrB (ECSE_4552), UniProt B6I2F9, EC 2.1.3.2
  carbamoyl phosphate + L-aspartate = N-carbamoyl-L-aspartate + phosphate + H(+) [RHEA:20013]
  Evidence for the pathway: by sequence model
Step 3 of 3: Dihydroorotase, gene pyrC (ECSE_1125), UniProt B6I9D9, EC 3.5.2.3
  (S)-dihydroorotate + H2O = N-carbamoyl-L-aspartate + H(+) [RHEA:24296]
  Cofactors: Zn(2+)
  Evidence for the pathway: by sequence model

Sub-pathway: orotate from (S)-dihydroorotate (quinone route)
Step 1 of 1: Dihydroorotate dehydrogenase (quinone), gene pyrD (ECSE_1006), UniProt B6I919, EC 1.3.5.2
  (S)-dihydroorotate + a quinone = orotate + a quinol [RHEA:30187]
  Cofactors: FMN
  Location: Cell membrane; Peripheral membrane protein
  Evidence for the pathway: by sequence model

Sub-pathway: UMP from orotate
Step 1 of 2: Orotate phosphoribosyltransferase, gene pyrE (ECSE_3922), UniProt B6I3L9, EC 2.4.2.10
  orotidine 5'-phosphate + diphosphate = orotate + 5-phospho-alpha-D-ribose 1-diphosphate [RHEA:10380]
  Cofactors: Mg(2+)
  Function: Catalyzes the transfer of a ribosyl phosphate group from 5-phosphoribose 1-diphosphate to orotate, leading to the formation of orotidine monophosphate (OMP).
  Evidence for the pathway: by sequence model
Step 2 of 2: Orotidine 5'-phosphate decarboxylase, gene pyrF (ECSE_1332), UniProt B6I9Z7, EC 4.1.1.23
  orotidine 5'-phosphate + H(+) = UMP + CO2 [RHEA:11596]
  Evidence for the pathway: by sequence model

Pathway: UMP biosynthesis via de novo pathway (pyrimidine metabolism) in Escherichia coli (strain SE11).
